One subsystem of iCHOv1, a genome-scale metabolic model of Cricetulus griseus: 15 reactions and 26 genes.

1. 4-Nitrophenol Sulfotransferase
   4-Nitrophenol + 3'-Phosphoadenylyl sulfate → 4-Nitrophenyl sulfate + H+ + Adenosine 3',5'-bisphosphate  (cytosol)
   Genes: LOC100769643 or Sult1b1 or LOC100759668 or LOC100759957 or Sult4a1
   MetaNetX MNXR95042

2. Fatty acid omega-hydroxylase
   Dodecanoate (n-C12:0) + H+ + Nicotinamide adenine dinucleotide phosphate - reduced + O2 → H2O + Nicotinamide adenine dinucleotide phosphate + Omega hydroxy dodecanoate (n-C12:0)  (cytosol)
   Genes: (LOC100767149 or LOC100767921 or LOC100768211 or LOC100768783 or LOC100769255 or LOC100755384 or LOC100773614 or LOC100750743) and Por
   MetaNetX MNXR99226

3. Fatty acid omega-hydroxylase
   H+ + Nicotinamide adenine dinucleotide phosphate - reduced + O2 + Tetradecanoate (n-C14:0) → H2O + Nicotinamide adenine dinucleotide phosphate + Omega hydroxy tetradecanoate (n-C14:0)  (cytosol)
   Genes: LOC100767149 or LOC100767921 or LOC100768211 or LOC100768783 or LOC100750743
   MetaNetX MNXR99232

4. Fatty acid omega-hydroxylase, EC 1.14.13.
   H+ + Hexadecanoate (n-C16:0) + Nicotinamide adenine dinucleotide phosphate - reduced + O2 → H2O + Nicotinamide adenine dinucleotide phosphate + Omega hydroxy hexadecanoate (n-C16:0)  (cytosol)
   Genes: LOC100767149 or LOC100767921 or LOC100768211 or LOC100768783 or LOC100750743
   MetaNetX MNXR99233

5. Cytochrome P450 2A6
   Coumarin; 2H-1-Benzopyran-2-one + H+ + Nicotinamide adenine dinucleotide phosphate - reduced + O2 → H2O + Umbelliferone; 7-Hydroxy-2H-1-Benzopyran-2-one + Nicotinamide adenine dinucleotide phosphate  (cytosol)
   Genes: Cyp2a17 or LOC100772358
   MetaNetX MNXR102272

6. Cytochrome P450 2C18
   Antipyrene c + H+ + Nicotinamide adenine dinucleotide phosphate - reduced + 0.5 O2 → Dmantipyrine c + Methanol + Nicotinamide adenine dinucleotide phosphate  (cytosol)
   Genes: (LOC100754462 or LOC100755851 or LOC100753681 or LOC100750508 or LOC100771066 or LOC100765891) and Por
   MetaNetX MNXR102273

7. Cytochrome P450 2C19
   H+ + Nicotinamide adenine dinucleotide phosphate - reduced + O2 + Omeprazole c → 5homeprazole c + H2O + Nicotinamide adenine dinucleotide phosphate  (cytosol)
   Genes: (LOC100754177 or LOC100753681 or LOC100755851) and Por
   MetaNetX MNXR102274

8. Cytochrome P450 2C8
   H+ + Nicotinamide adenine dinucleotide phosphate - reduced + O2 + Paclitaxel → H2O + Hydroxylated taxol + Nicotinamide adenine dinucleotide phosphate  (cytosol)
   MetaNetX MNXR102275

9. Cytochrome P450 2C9
   H+ + Nicotinamide adenine dinucleotide phosphate - reduced + O2 + Tolbutamide c → 4mtolbutamide c + H2O + Nicotinamide adenine dinucleotide phosphate  (cytosol)
   Genes: LOC100754177
   MetaNetX MNXR102276

10. Cytochrome P450 2D6
   Debrisoquine c + H+ + Nicotinamide adenine dinucleotide phosphate - reduced + O2 → 4hdebrisoquine c + H2O + Nicotinamide adenine dinucleotide phosphate  (cytosol)
   Genes: LOC100750508 or LOC100771066 or LOC100751269
   MetaNetX MNXR102280

11. Cytochrome P450 2E1
   4-Nitrophenol + H+ + Nicotinamide adenine dinucleotide phosphate - reduced + O2 → 2,4 dihydroxy nitrophenol + H2O + Nicotinamide adenine dinucleotide phosphate  (cytosol)
   Genes: LOC100765891
   MetaNetX MNXR102281

12. Cytochrome P450 2F1
   H+ + Nicotinamide adenine dinucleotide phosphate - reduced + Naphthalene + O2 → H2O + Nicotinamide adenine dinucleotide phosphate + Naphthalene epoxide  (cytosol)
   Genes: LOC100771787
   MetaNetX MNXR102282

13. Cytochrome P450 3A4
   H+ + Nicotinamide adenine dinucleotide phosphate - reduced + Nifedipine c + O2 → H2O + Hnifedipine c + Nicotinamide adenine dinucleotide phosphate  (cytosol)
   Genes: LOC100766524
   MetaNetX MNXR102284

14. Cytochrome P450 3A5
   Aflatoxin c + H+ + Nicotinamide adenine dinucleotide phosphate - reduced + O2 → 8,9 epxoy aflatoxin B1 + H2O + Nicotinamide adenine dinucleotide phosphate  (cytosol)
   Genes: (LOC100755851 or LOC100766524) and Por
   MetaNetX MNXR102286

15. Cytochrome p450 4F12/4F2
   Ebastine c + H+ + Nicotinamide adenine dinucleotide phosphate - reduced + O2 → Hydroxylated ebastine + H2O + Nicotinamide adenine dinucleotide phosphate  (endoplasmic reticulum)
   Genes: LOC100766524
   MetaNetX MNXR102292

Genes: LOC100769643, Sult1b1, LOC100759668, LOC100759957, Sult4a1, LOC100767149, LOC100767921, LOC100768211, LOC100768783, LOC100769255, LOC100755384, LOC100773614, LOC100750743, Por, Cyp2a17, LOC100772358, LOC100754462, LOC100755851, LOC100753681, LOC100750508, LOC100771066, LOC100765891, LOC100754177, LOC100751269, LOC100771787, LOC100766524

Subsystem: CYTOCHROME METABOLISM